EC 3.2.1.4: cellulase (BRENDA) (part 41 of 49)
Reaction: endohydrolysis of (1->4)-beta-D-glucosidic linkages in cellulose, lichenin and cereal beta-D-glucans

Storage:
- -15°C, indefinitely stable; Aspergillus niger [Hurst 1977]
- -20°C, stable for at least 1 year; Thermoascus aurantiacus [Shepherd 1988]
- -20°C, stable for at least 6 months; Acetivibrio thermocellus [Romaniec 1992]
- -70°C, purified enzymes are very stable; Thermobifida fusca [Wilson 1988]
- 0-4°C, 0.05 M acetate buffer, pH 5.0, stable for at least 2 weeks; Humicola insolens [Hayashida 1988]
- 0-4°C, stable for at least 15 days; Catharanthus roseus [Sanwal 1999]
- 4°C, catalytic domain is stable for at least 1 week; Streptomyces rochei [Irdani 1996]
- 4°C, endo-beta-1,4-glucanase E2 and E2, stable for several weeks; Bacillus subtilis [Aa 1994]
- 4°C, pH 5.0-8.0, 24 h, stable; Aspergillus niger [Okada 1988]
- 4°C, pH 6.5, 24 h , stable; Lysobacter sp. [Ogura 2006]
- 4°C, stable for several days; Streptomyces reticuli, Aspergillus niger [Wachinger 1989, Hurst 1977]
- 4°C-60°C, 24 h, more than 86% of its enzymatic activity is retained; uncultured bacterium [Zhao 2021]

Oxidation stability:
- strong resistance to oxidizing agents; Beltraniella portoricensis [Baba 2005]

Organic solvents:
- high activity and stability in the presence of non-polar hydrophobic organic solvents; Haloarcula sp. [Li 2013a]
- 1-butanol (25% (v/v), 30°C, 10 min, 56.1% residual activity); Haloarcula sp. [Li 2013b]
- 1-butanol (50%, 48 h, crude enzyme preparation, 58.3% residual activity); Gracilibacillus sp. [Yu 2015]
- 1-butanol (decreases stability of the enzyme as compared to activity in the absence of organic solvents); Haloarcula sp. [Li 2013a]
- 1-decanol (25% (v/v), 30°C, 10 min, 81.8% residual activity); Haloarcula sp. [Li 2013b]
- 1-decanol (increases stability of the enzyme as compared to activity in the absence of organic solvents); Haloarcula sp. [Li 2013a]
- 1-ethyl-3-methylimidazolium acetate (under optimum conditions the enzyme shows significantly higher 1-ethyl-3-methylimidazolium acetate tolerance than the Trichoderma viride cellulase); Thermotoga maritima, Pyrococcus horikoshii [Datta 2010]
- Acetone (1%, 81% of initial activity); Ganoderma lucidum [Manavalan 2015]
- Acetone (15% (v/v), 49% loss of activity, nearly complete inhibition at 30% (v/v)); Saccharolobus solfataricus [Klose 2012]
- Acetone (15% v/v, 51% residual activity); Saccharolobus solfataricus [Klose 2012]
- Acetone (20%, 122% of initial activity); Neurospora crassa [Kadowaki 2015]
- Acetone (25% (v/v), 30°C, 10 min, 47.3% residual activity); Haloarcula sp. [Li 2013b]
- Acetone (5%, 75% residual activity); Thermothelomyces thermophilus [Phadtare 2017]
- Acetone (50%, 48 h, crude enzyme preparation, 57.6% residual activity); Gracilibacillus sp. [Yu 2015]
- Acetone (decreases stability of the enzyme as compared to activity in the absence of organic solvents); Haloarcula sp. [Li 2013a]
- acetonitrile (20%, 30% of initial activity); Citrobacter farmeri [Bai 2016]
- acetonitrile (25% (v/v), 30°C, 10 min, 51.8% residual activity); Haloarcula sp. [Li 2013b]
- acetonitrile (50%, 48 h, crude enzyme preparation, 31.2% residual activity); Gracilibacillus sp. [Yu 2015]
- acetonitrile (decreases stability of the enzyme as compared to activity in the absence of organic solvents); Haloarcula sp. [Li 2013a]
- benzene (1%, 111% of initial activity); Ganoderma lucidum [Manavalan 2015]
- benzene (25% (v/v), 30°C, 10 min, 127.9% residual activity); Haloarcula sp. [Li 2013b]
- benzene (30%, 1 h, no change in activity, 72 h, 109% of initial activity); Bacillus vallismortis [Gaur 2015]
- benzene (increases stability of the enzyme as compared to activity in the absence of organic solvents); Haloarcula sp. [Li 2013a]
- Butanol (1%, 49% of initial activity); Ganoderma lucidum [Manavalan 2015]
- Butanol (30%, 1 h, 121% of initial activity, 72 h, 122% of initial activity); Bacillus vallismortis [Gaur 2015]
- Butanol (5%, 75% residual activity); Thermothelomyces thermophilus [Phadtare 2017]
- Butanol (butanol-tolerant endoglucanase, enzyme activity is 1.18fold increased in 5% butanol solution compared to butanol-free solution. Melting point temperature is 2.5°C higher in 5% butanol solution (50°C) than in butanol-free solution (47.5°C). At 45-60°C, the Gibbs-free energy change, DELTAG, is higher in 5% butanol solution than that in butanol-free solution. The content of alpha-helix and beta-sheet increases in 5% butanol solution); Rhodococcus sp. [Zeng 2018]
- chloroform (1%, 106% of initial activity); Ganoderma lucidum [Manavalan 2015]
- chloroform (25% (v/v), 30°C, 10 min, 72.5% residual activity); Haloarcula sp. [Li 2013b]
- chloroform (no effect on stability); Haloarcula sp. [Li 2013a]
- cyclohexane (25% (v/v), 30°C, 10 min, 75.0% residual activity); Haloarcula sp. [Li 2013b]
- cyclohexane (increases stability of the enzyme as compared to activity in the absence of organic solvents); Haloarcula sp. [Li 2013a]
- dimethyl formamide (25% (v/v), 30°C, 10 min, 58.1% residual activity); Haloarcula sp. [Li 2013b]
- dimethyl sulfoxide (52% (v/v), 21% loss of activity); Saccharolobus solfataricus [Klose 2012]
- DMSO (15% v/v, 75% residual activity); Saccharolobus solfataricus [Klose 2012]
- DMSO (20%, 15% of initial activity); Citrobacter farmeri [Bai 2016]
- DMSO (25% (v/v), 30°C, 10 min, 41.2% residual activity); Haloarcula sp. [Li 2013b]
- DMSO (50%, 48 h, crude enzyme preparation, 41% residual activity); Gracilibacillus sp. [Yu 2015]
- DMSO (decreases stability of the enzyme as compared to activity in the absence of organic solvents); Haloarcula sp. [Li 2013a]
- Ethanol (15% (v/v), 25% loss of activity); Saccharolobus solfataricus [Klose 2012]
- Ethanol (15% v/v, 48% residual activity); Saccharolobus solfataricus [Klose 2012]
- Ethanol (20%, 119% of initial activity); Neurospora crassa [Kadowaki 2015]
- Ethanol (25% (v/v), 30°C, 10 min, 35.2% residual activity); Haloarcula sp. [Li 2013b]
- Ethanol (5%, 70% residual activity); Thermothelomyces thermophilus [Phadtare 2017]
- Ethanol (50%, 48 h, crude enzyme preparation, 25.1% residual activity); Gracilibacillus sp. [Yu 2015]
- Ethanol (decreases stability of the enzyme as compared to activity in the absence of organic solvents); Haloarcula sp. [Li 2013a]
- Ethylene glycol (95.6% glycerol, plus 0.1% H2SO4, 36% residual activity); Thermotoga maritima [Chong 2014a]
- Ethylene glycol (95.6%, plus 0.1% H2SO4, 36% residual activity); Trichoderma longibrachiatum [Chong 2014a]
- Glycerol (5%, 85% residual activity); Thermothelomyces thermophilus [Phadtare 2017]
- Glycerol (96%, plus 0.1% H2SO4, 35% residual activity); Thermotoga maritima [Chong 2014a]
- Glycerol (96%, plus 0.1% H2SO4, 80% residual activity); Trichoderma longibrachiatum [Chong 2014a]
- hexane (1%, 115% of initial activity); Ganoderma lucidum [Manavalan 2015]
- hexane (5%, 85% residual activity); Thermothelomyces thermophilus [Phadtare 2017]
- hexane (50%, 48 h, crude enzyme preparation, 117.1% residual activity); Gracilibacillus sp. [Yu 2015]
- isooctane (25% (v/v), 30°C, 10 min, 79.9% residual activity); Haloarcula sp. [Li 2013b]
- isooctane (increases stability of the enzyme as compared to activity in the absence of organic solvents); Haloarcula sp. [Li 2013a]
- isopropanol (130% of initial activity); Bacillus subtilis [Zafar 2014]
- isopropanol (20%, 119% of initial activity); Neurospora crassa [Kadowaki 2015]
- isopropanol (30%, 1 h, 91% residual activity, 72 h, 92% residual activity); Bacillus vallismortis [Gaur 2015]
- isopropanol (pH 6.0, 55°C, 30 min, 1% (v/v), the enzyme is highly resistant); uncultured bacterium [Zhao 2021]
- Methanol (15% (v/v), 21% loss of activity, nearly complete inhibition at 30% (v/v)); Saccharolobus solfataricus [Klose 2012]
- Methanol (15% v/v, 79% residual activity); Saccharolobus solfataricus [Klose 2012]
- Methanol (20%, 103% of initial activity); Neurospora crassa [Kadowaki 2015]
- Methanol (25% (v/v), 30°C, 10 min, 38.1% residual activity); Haloarcula sp. [Li 2013b]
- Methanol (30%, 1 h, no change in activity, 72 h, 125% of initial activity); Bacillus vallismortis [Gaur 2015]
- Methanol (50%, 48 h, crude enzyme preparation, 31.5% residual activity); Gracilibacillus sp. [Yu 2015]
- Methanol (decreases stability of the enzyme as compared to activity in the absence of organic solvents); Haloarcula sp. [Li 2013a]
- Methanol (pH 6.0, 55°C, 30 min, 1% (v/v), the enzyme is highly resistant); uncultured bacterium [Zhao 2021]
- n-decane (30%, 1 h, 135% of initial activity, 72 h, 158% of initial activity); Bacillus vallismortis [Gaur 2015]
- n-hexane (25% (v/v), 30°C, 10 min, 126.1% residual activity); Haloarcula sp. [Li 2013b]
- n-hexane (increases stability of the enzyme as compared to activity in the absence of organic solvents); Haloarcula sp. [Li 2013a]
- phenylmethylsulfonyl fluoride (decreases stability of the enzyme as compared to activity in the absence of organic solvents); Haloarcula sp. [Li 2013a]
- SDS (pH 6.0, 55°C, 30 min. 1 mM, 95.3% residual activity. 10 mM, 70% residual activity. 100 mM, 50% residual activity); uncultured bacterium [Zhao 2021]
- toluene (25% (v/v), 30°C, 10 min, 84.1% residual activity); Haloarcula sp. [Li 2013b]
- toluene (increases stability of the enzyme as compared to activity in the absence of organic solvents); Haloarcula sp. [Li 2013a]

Crystal structure:
- a single crystal of CMCax (Crystal I) is grown at 20°C by the hanging drop vapor diffusion method against a reservoir solution containing 100 mM sodium citrate buffer, pH 4.4, 15% (w/v) PEG 4,000, 3% (w/v) PEG 8,000, and 20 mM ammonium sulfate. Crystal belongs to the space group P6(1) with unit cell dimensions of a = b = 89.1 A and c = 94.2 A. Another crystal of larger size (Crystal II) is obtained under the above conditions but with the addition of 10 mM cellobiose. Prior to X-ray diffraction experiments, the crystal is rapidly soaked in reservoir solution supplemented with 20% (v/v) glycerol, and flash-cooled under a stream of nitrogen gas. The crystal diffracted to a resolution of 1.65 A; Komagataeibacter xylinus [Yasutake 2006]
- a truncated EGPf (EGPfDELTAN30) mutant lacking the proline and hydroxyl-residue rich region at the N-terminus is constructed, and its crystal structure is resolved at an atomic resolution of 1.07 A, hanging-drop vapor-diffusion method at 25°C; Pyrococcus furiosus [Kim 2012]
- catalytic domain of CelF cellulase in the presence of a newly synthesized cellulase inhibitor; Ruminiclostridium cellulolyticum [Reverbel-Leroy 1998]
- catalytic domain of endoglucanase A; Ruminiclostridium cellulolyticum [Ducros 1995]
- crystal strcuture of free native enzyme and its complex with cellobiose solved to 1.8 A and 2.0 A resolution; Ruminiclostridium cellulolyticum [Parsiegla 2002]
- crystallization of protein at pH 5.5. Crystal form has the symmetry of space group C2. Two molecules of the enzyme are observed in the asymmetric unit. Crystal packing is weak at pH 5.5 owing to two flexible interfaces between symmetry-related molecules. Comparison of the enzyme structures obtained at pH 9.0 and pH 5.5 reveals a significant conformational difference at the active centre and in the surface loops; Pyrococcus furiosus [Kataoka 2014a]
- crystals of recombinant native enzyme diffract to 2.1 A, crystals of seleno-L-methionine-containing protein diffract to 2.8 A, hanging-drop vapour-diffusion method, crystals belong to space group P4(3)2(1)2; Acetivibrio thermocellus [Najmudin 2005]
- ctrystallization at pH 5.5, to 1.7 A resolution. Space group C2, two molecules in the asymmetric unit. Comparison of structures obtained at pH 9.0 and pH 5.5 reveals a significant conformational difference at the active centre and in the surface loops; Pyrococcus furiosus [Kataoka 2014c]
- enzyme crystallizes spontaneously at pH 4.0 and 7°C; Melanocarpus albomyces [Miettinen-Oinonen 2004b]
- enzyme structure analysis using small-angle X-ray scattering at 30 A resolution and homology modelling with the crystallographic model of the endoglucanase TfCel9A (PDB ID 1JS4), structure comparisons; Bacillus licheniformis [de Araujo 2019]
- free energy simulations and quantum mechanical/molecular mechanical potential at both 37°C and 85°C. The free energy barriers for glycosylation and deglycosylation are 22.5 and 24.5 kcal/mol at 85°C, respectively. The barrier for deglycosylation decreases with increasing temperature or as a result of the Y61G mutation, consistent with experimental observations. The transition state for glycosylation and deglycosylation is in an oxocarbonium state with the -1 glucose ring having an E3 envelop (or 4H3 half-chair) conformation. A stable moiety exists that may play a role in holding cellulose at the binding site with the correct orientation for the reaction even at 85°C; Thermotoga maritima [Lian 2014]
- hanging drop vapor diffusion method at 20°C, crystal structure of Cel44A is solved at a resolution of 0.96 A.The crystal structures of E186Q mutant complexed with cellopentaose and cellohexaose are solved at 2.0 and 1.8 A resolution, respectively; Acetivibrio thermocellus [Kitago 2007]
- hanging drop vapour diffusion method, catalytic core domain, 1.8 A resolution, the space group is P2(1)2(1)2(1) with unit cell parameters a = 135.1 A, b = 78.4 A and c = 4.1 A; Pseudoalteromonas haloplanktis [Violot 2003]
- hanging-drop vapor-diffusion method; Pyrococcus horikoshii [Kim 2010b]
- hanging-drop vapor-diffusion method at room temperature. Structure of the complex of the catalytic domain of endoglucanase Cel6A with a nonhydrolyzable substrate analogue that acts as an inhibitor, methylcellobiosyl-4-thio-beta-cellobioside determined at 1.5 A resolution, structure of mutant enzyme Y73S, structure of mutant enzyme Y73S in complex with methylcellobiosyl-4-thio-beta-cellobioside at 1.04 A resolution, structure of mutant enzyme Y73S in complex with cellotetrose at 1.64 A resolution; Thermobifida fusca [Larsson 2005]
- hanging-drop vapor-diffusion method with phosphate plus CdCl2 as precipitant. Pyramid-like crystals are formed and the diffract X-rays beyond 2.2 A resolution. It belongs to the space group P2(1)2(1)2(1) with unit cell parameters of a = 62.5 A, b = 71.7 A and c = 88.6 A; Niallia circulans [Hakamada 2002]
- hanging-drop vapor-diffusion method. The crystals are obtained over a period of about 3 days at 22°C; Pyrococcus horikoshii [Kim 2013]
- hanging-drop vapour diffusion method, 1.9 A resolution; Bacillus sp. (in: Bacteria) [Shirai 2001]
- hanging-drop vapour diffusion method. The crystal of the enzymeligand complex is prepared from the truncated protein lacking five amino acid residues from both the N- and C-terminal ends. Crystal structures of mutants enzymes (E201A, E342A and Y299F) in the complex with either the substrate or product ligands; Pyrococcus horikoshii [Kim 2011b]
- hanging-drop vapour-diffusion method; Fervidobacterium nodosum Rt17-B1 [Zheng 2009]
- hanging-drop vapour-diffusion method at pH 5.5. Crystal form has the symmetry of space group C2. Two molecules of the enzyme are observed in the asymmetric unit. Comparison of the structures obtained at pH 9.0 and pH 5.5 reveals a significant conformational difference at the active centre and in the surface loops; Pyrococcus furiosus [Kataoka 2014a]
- hanging-drop vapour-diffusion method. Truncated enzyme (DELTAN30) without the proline- and hydroxyl-rich regions at the N-terminus is prepared and crystallized. Crystals are obtained using the hanging-drop vapour-diffusion method at 30°C. An X-ray diffraction data set is collected to 1.07 A resolution. The crystal belong to space group P2(1)2(1)2 with unit-cell parameters a = 58.01, b = 118.67, c = 46.76 A; Pyrococcus furiosus [Kataoka 2012]
- homology modeling of structure; Thermotoga maritima, Thermochaetoides thermophila [Zhang 2015b, Chen 2018a]
- homology modeling of structure. Active site residues are Asn156, Glu157, His227, Tyr229, and Glu268; Photobacterium panuliri [Deep 2016]
- homology modeling of structure. Residues E234 and E344 display a catalytically important role; Thermothelomyces thermophilus [Phadtare 2017]
- molecular docking studies reveal Glu116 and Glu204 as important for functional interaction with carboxymethylcellulose and show hydrogen bonding with Asp99, Glu116, Glu204 and hydrophobic interactions with Trp22, Val58, Tyr61, Phe101, Met118, Trp120, Pro129, Ile130, Thr160 and Phe206; Aspergillus niger [Rawat 2015]
- molecular dynamics simulation and data analysis protocol to identify the weak spots of Trichoderma reesei Cel7B, through assigning the local melting temperature to individual residue pairs. To test the predicted weak spots, a total of eight disulfide bonds are designed in these regions and all enhance the enzyme thermostability. The increased stability, is negatively correlated with the molecular dynamics-predicted melting temperature; Trichoderma reesei [Zhang 2014a]
- molecular modeling of structure; Cytophaga hutchinsonii, Cryptopygus antarcticus [Zhu 2016, Song 2017]
- molecular modeling of the catalytic domain. The domain structurally belongs to the GH-A family; Penicillium crustosum [Xiong 2017]
- mutants Y16G, Y61GG and Y61del in complex with substrate beta-glucan. Mutations at the Tyr61 site do not affect the overall protein structure, but local perturbations might diminish the substrate-binding strength; Thermotoga maritima [Cheng 2012]
- purified catalytic core domain, sitting drop vapour diffusion technique, 0.001 ml of 8 mg/ml protein in 50 mM Tris-HCl, pH 7.0, are mixed with 0.001 ml of precipitation solution containing 35% PEG 4000, X-ray diffraction structure determination and analysis at 2.9-3.0 A resolution; Trichoderma harzianum [Colussi 2010]
- purified enzyme mutants in complex with either the substrate or product ligands, hanging drop vapour diffusion method, 20 mg/ml protein in 50 mM Tris/HCl, pH 8.0, mixing of 0.0015 ml of both protein and reservoir solution, the latter contaning 1.5 M ammonium phosphate, and 0.1 M MES, pH 6.5, 22°C, 3 days, X-ray diffraction structure determination and analysis at 1.65-2.01 A resolution; Pyrococcus horikoshii [Kim 2011a]
- purified recombinant C-terminally truncated mutant enzyme CtCel9QDELTAc complexed with Tris, Tris + cellobiose, cellobiose + cellotriose, cellotriose, and cellotetraose, sitting drop vapor diffusion method, a drop consists of 0.0013 ml of protein solution and 0.0013 ml of reservoir solution containing 9-12% w/v PEG 3350, 15-20% v/v PEG 550MME, 30 mM NaBr, 30 mM NaF, and 30 mM NaI, and 0.1 M Tris, pH 8.5, with or without 10 mM cellooligosaccharides, equilibration against 0.2 ml reservoir solution, 22°C, X-ray diffraction structure determination analysis at resolutions 1.50, 1.70, 2.05, 2.05, and 1.75 A, respectively. In both the oligosaccharide-free and cellobiose-bound CtCel9QDELTAc structures, a Tris molecule is observed in the active site; Acetivibrio thermocellus [Jeng 2019]
- purified recombinant detagged enzyme in complex with G3 or G5f, sitting drop vapour diffuson method, mixing of 0.027 ml of 40 mg/ml protein in 20 mM Tris, pH 7.5, and 6.7 mM G3 or G5f, with 0.027 ml of reservoir solution containing 12% Tacsimate, pH 5.0, 18% or 20% PEG 3350, 2 mM manganese(II) acetate, respectively, and equilibration against 0.4 ml of reservoir solution, 20°C, 3 days, X-ray diffraction structure determination and analysis at 1.04 and 0.99 A resolution, respectively, modelling; Acetivibrio thermocellus [Urresti 2018]
- purified recombinant His-tagged catalytic domain of the enzyme, sitting drop vapour diffusion method, mixing of 500 nl of 12 mg/ml protein solution with 500 nl of reservoir solution containing 1 M (NH4)2SO4, 0.1 M Bis-Tris, pH 5.5, and 1% PEG 3350, and equilibration against 0.06 ml of reservoir solution, 20°C, 5 weeks, X-ray diffraction structure determination and analysis at 1.88 A resolution, molecular replacement using the crystal structure of cellobiohydrolase Cel6A from Thermobifida fusca as search model (PDB ID 1TML); uncultured bacterium [Jensen 2018]
- purified recombinant His-tagged CcCel6C unbound and in complex with 4-nitrophenyl beta-D-cellotrioside and cellobiose, hanging drop vapour diffusion method, mixing of 0.001 ml of 21.5 mg/ml containing protein solution with 0.001 ml of well solution containing 100 mM HEPES/KOH, pH 7.0, 30% PEG 8000, 150 mM magnesium acetate, soaking of crystals in 60 mM 4-nitrophenyl beta-D-cellotrioside for 2 h or 220 mM cellobiose for 5 min in well solution for complex formation, X-ray diffraction structure determination and analysis at 1.6 A, 1.4 A, and 1.2 A resolution, respectively; Coprinopsis cinerea [Liu 2010]
- structure of chimera C10 in complex with crown ether. The structure of C10 adopts the same classical TIM barrel fold as the parental structures of CelA core and Cel5A. A Ca2+ ion is bound to the backbone oxygen of G130 and to the side chains of D168, D170 and N171 with an average distance of 2.3 A; Geobacillus sp., Bacillus subtilis [Chang 2016]
- structures of apoenzyme and in complex with cellobiose and cellotetraose, to 1.36-1.58 A resolution. The protein folds into two overall regions, one is a six-stranded beta-barrel, and the other one consists of several extended loops. Between the two regions lies the substrate-binding channel, which is an open cleft spanning across the protein surface. A continuous substrate-binding cleft from subsite -4 to +3 canbe identified; Thermothielavioides terrestris [Gao 2017]
- to 1.5 A resolution. Comparison between enzyme and other representative GH45 members; Phanerodontia chrysosporium [Godoy 2018]
- to 2.15 A resolution. Residues Asp194 and Asp197 form hydrogen bonds with a water molecule that may function as a nucleophile; uncultured bacterium [Okano 2015]
- vapor diffusion and microseeding techniques, crystallization of complexes between hemithio-cello-deca and dodecaoses and the inactive mutants E44Q and E55Q of cellulase Cel48F; Ruminiclostridium cellulolyticum [Parsiegla 2008]

References:
[Shepherd 1988] Shepherd, M.G.; Cole, A.L.; Tong, C.C. Cellulases from Thermoascus aurantiacus (1988), Methods Enzymol., 160, 300-307.
[Hayashida 1988] Hayashida, S.; Ohta, K.; Mo, K. Cellulases of Humicola insolens and Humicola grisea (1988), Methods Enzymol., 160, 323-332.
[Wachinger 1989] Wachinger, G.; Bronnenmeier, K.; Staudenbauer, W.L.; Schrempf, H. Identification of mycelium-associated cellulase from Streptomyces reticuli (1989), Appl. Environ. Microbiol., 55, 2653-2657.
[Wilson 1988] Wilson, D.B. Cellulases of Thermomonospora fusca (1988), Methods Enzymol., 160, 314-323.
[Okada 1988] Okada, G. Cellulase of Aspergillus niger (1988), Methods Enzymol., 160, 259-264.
[Aa 1994] Aa, K.; Flengsrud, R.; Lindahl, V.; Tronsmo, A. Characterization of production and enzyme properties of an endo-beta-1,4-glucanase from Bacillus subtilis CK-2 isolated from compost soil (1994), Antonie van Leeuwenhoek, 66, 319-326.
[Irdani 1996] Irdani, T.; Perito, B.; Mastromei, G. Characterization of a Streptomyces rochei endoglucanase (1996), Ann. N. Y. Acad. Sci., 782, 173-181.
[Hurst 1977] Hurst, P.L.; Nielsen, J.; Sullivan, P.A.; Shepherd, M.G. Purification and properties of a cellulase from Aspergillus niger (1977), Biochem. J., 165, 33-41.
[Ducros 1995] Ducros, V.; Czjzek, M.; Belaich, A.; Gaudin, C.; Fierobe, H.P.; Belaich, J.P.; Davies, G.J. Crystal structure of the catalytic domain of a bacterial cellulase belonging to family 5 (1995), Structure, 15, 939-949.
[Sanwal 1999] Sanwal, S.G.G. Purification and characterization of a cellulase from Catharanthus roseus stems (1999), Phytochemistry, 52, 7-13.
[Romaniec 1992] Romaniec, M.P.M.; Fauth, U.; Kobayashi, T.; Huskisson, N.S.; Barker, P.J.; Demain, A.L. Purification and characterization of a new endoglucanase from Clostridium thermocellum (1992), Biochem. J., 283, 69-73.
[Reverbel-Leroy 1998] Reverbel-Leroy, C.; Parsiegla, G.; Moreau, V.; Juy, M.; Tardif, C.; Driguez, H.; Belaich, J.P.; Haser, R. Crystallization of the catalytic domain of Clostridium cellulolyticum CelF cellulase in the presence of a newly synthesized cellulase inhibitor (1998), Acta Crystallogr. Sect. D, 54, 114-118.
[Violot 2003] Violot, S.; Haser, R.; Sonan, G.; Georlette, D.; Feller, G.; Aghajari, N. Expression, purification, crystallization and preliminary X-ray crystallographic studies of a psychrophilic cellulase from Pseudoalteromonas haloplanktis (2003), Acta Crystallogr. Sect. D, 59, 1256-1258.
[Parsiegla 2002] Parsiegla, G.; Belaich, A.; Belaich, J.P.; Haser, R. Crystal structure of the cellulase Cel9M enlightens structure/function relationships of the variable catalytic modules in glycoside hydrolases (2002), Biochemistry, 41, 11134-11142.
[Hakamada 2002] Hakamada, Y.; Endo, K.; Takizawa, S.; Kobayashi, T.; Shirai, T.; Yamane, T.; Ito, S. Enzymatic properties, crystallization, and deduced amino acid sequence of an alkaline endoglucanase from Bacillus circulans (2002), Biochim. Biophys. Acta, 1570, 174-180.
[Shirai 2001] Shirai, T.; Ishida, H.; Noda, J.; Yamane, T.; Ozaki, K.; Hakamada, Y.; Ito, S. Crystal structure of alkaline cellulase K: insight into the alkaline adaptation of an industrial enzyme (2001), J. Mol. Biol., 310, 1079-1087.
[Najmudin 2005] Najmudin, S.; Guerreiro, C.I.; Ferreira, L.M.; Romao, M.J.; Fontes, C.M.; Prates, J.A. Overexpression, purification and crystallization of the two C-terminal domains of the bifunctional cellulase ctCel9D-Cel44A from Clostridium thermocellum (2005), Acta Crystallogr. Sect. F, 61, 1043-1045.
[Larsson 2005] Larsson, A.M.; Bergfors, T.; Dultz, E.; Irwin, D.C.; Roos, A.; Driguez, H.; Wilson, D.B.; Jones, T.A. Crystal structure of Thermobifida fusca endoglucanase Cel6A in complex with substrate and inhibitor: the role of tyrosine Y73 in substrate ring distortion (2005), Biochemistry, 44, 12915-12922.
[Baba 2005] Baba, Y.; Shimonaka, A.; Koga, J.; Murashima, K.; Kubota, H.; Kono, T. Purification and characterization of a new endo-1,4-beta-D-glucanase from Beltraniella portoricensis (2005), Biosci. Biotechnol. Biochem., 69, 1198-1201.
[Ogura 2006] Ogura, J.; Toyoda, A.; Kurosawa, T.; Chong, A.L.; Chohnan, S.; Masaki, T. Purification, characterization, and gene analysis of cellulase (Cel8A) from Lysobacter sp. IB-9374 (2006), Biosci. Biotechnol. Biochem., 70, 2420-2428.
[Kitago 2007] Kitago, Y.; Karita, S.; Watanabe, N.; Kamiya, M.; Aizawa, T.; Sakka, K.; Tanaka, I. Crystal structure of Cel44A, a glycoside hydrolase family 44 endoglucanase from Clostridium thermocellum (2007), J. Biol. Chem., 282, 35703-35711.
[Parsiegla 2008] Parsiegla, G.; Reverbel, C.; Tardif, C.; Driguez, H.; Haser, R. Structures of mutants of cellulase Cel48F of Clostridium cellulolyticum in complex with long hemithiocellooligosaccharides give rise to a new view of the substrate pathway during processive action (2008), J. Mol. Biol., 375, 499-510.
[Yasutake 2006] Yasutake, Y.; Kawano, S.; Tajima, K.; Yao, M.; Satoh, Y.; Munekata, M.; Tanaka, I. Structural characterization of the Acetobacter xylinum endo-beta-1,4-glucanase CMCax required for cellulose biosynthesis (2006), Proteins, 64, 1069-1077.
[Zheng 2009] Zheng, B.; Yang, W.; Wang, Y.; Feng, Y.; Lou, Z. Crystallization and preliminary crystallographic analysis of thermophilic cellulase from Fervidobacterium nodosum Rt17-B1 (2009), Acta Crystallogr. Sect. F, 65, 219-222.
[Liu 2010] Liu, Y.; Yoshida, M.; Kurakata, Y.; Miyazaki, T.; Igarashi, K.; Samejima, M.; Fukuda, K.; Nishikawa, A.; Tonozuka, T. Crystal structure of a glycoside hydrolase family 6 enzyme, CcCel6C, a cellulase constitutively produced by Coprinopsis cinerea (2010), FEBS J., 277, 1532-1542.
[Colussi 2010] Colussi, F.; Textor, L.C.; Serpa, V.; Maeda, R.N.; Pereira, N.; Polikarpov, I. Purification, crystallization and preliminary crystallographic analysis of the catalytic domain of the extracellular cellulase CBHI from Trichoderma harzianum (2010), Acta Crystallogr. Sect. F, 66, 1041-1044.
[Kim 2011a] Kim, H.W.; Ishikawa, K. Functional analysis of hyperthermophilic endocellulase from Pyrococcus horikoshii by crystallographic snapshots (2011), Biochem. J., 437, 223-230.
[Kataoka 2012] Kataoka, M.; Kim, H.W.; Ishikawa, K. Crystallization and preliminary X-ray analysis of a hyperthermophilic endoglucanase from Pyrococcus furiosus (2012), Acta Crystallogr. Sect. F, 68, 328-329.
[Kim 2012] Kim, H.W.; Kataoka, M.; Ishikawa, K. Atomic resolution of the crystal structure of the hyperthermophilic family 12 endocellulase and stabilizing role of the DxDxDG calcium-binding motif in Pyrococcus furiosus (2012), FEBS Lett., 586, 1009-1013.
[Klose 2012] Klose, H.; Röder, J.; Girfoglio, M.; Fischer, R.; Commandeur, U. Hyperthermophilic endoglucanase for in planta lignocellulose conversion (2012), Biotechnol. Biofuels, 5, 63.
[Kim 2013] Kim, H.W.; Ishikawa, K. The role of disulfide bond in hyperthermophilic endocellulase (2013), Extremophiles, 17, 593-599.
[Li 2013a] Li, X.; Yu, H.Y. Characterization of a halostable endoglucanase with organic solvent-tolerant property from Haloarcula sp. G10 (2013), Int. J. Biol. Macromol., 62, 101-106.
[Li 2013b] Li, X.; Yu, H.Y. Halostable cellulase with organic solvent tolerance from Haloarcula sp. LLSG7 and its application in bioethanol fermentation using agricultural wastes (2013), J. Ind. Microbiol. Biotechnol., 40, 1357-1365.
[Kataoka 2014a] Kataoka, M.; Ishikawa, K. A new crystal form of a hyperthermophilic endocellulase (2014), Acta Crystallogr. Sect. F, 70, 878-883.
[Cheng 2012] Cheng, Y.; Ko, T.; Huang, J.; Wu, T.; Lin, C.; Luo, W.; Li, Q.; Ma, Y.; Huang, C.; Wang, A.; Liu, J.; Guo, R. Enhanced activity of Thermotoga maritima cellulase 12A by mutating a unique surface loop (2012), Appl. Microbiol. Biotechnol., 95, 661-669.
[Rawat 2015] Rawat, R.; Kumar, S.; Chadha, B.S.; Kumar, D.; Oberoi, H.S. An acidothermophilic functionally active novel GH12 family endoglucanase from Aspergillus niger HO: purification, characterization and molecular interaction studies (2015), Antonie Van Leeuwenhoek, 107, 103-117.
[Yu 2015] Yu, H.; Li, X. Alkali-stable cellulase from a halophilic isolate, Gracilibacillus sp. SK1 and its application in lignocellulosic saccharification for ethanol production (2015), Biomass Bioenergy, 81, 19-25.
[Gaur 2015] Gaur, R.; Tiwari, S. Isolation, production, purification and characterization of an organic-solvent-thermostable alkalophilic cellulase from Bacillus vallismortis RG-07 (2015), BMC Biotechnol., 15, 19.
[Lian 2014] Lian, P.; Guo, H.; Smith, J.; Wei, D.; Guo, H. Catalytic mechanism and origin of high activity of cellulase TmCel12A at high temperature: A quantum mechanical/molecular mechanical study (2014), Cellulose, 21, 937-949.
[Chong 2014a] Chong, B.F.; Harrison, M.D.; OHara, I.M. Stability of endoglucanases from mesophilic fungus and thermophilic bacterium in acidified polyols (2014), Enzyme Microb. Technol., 61-62, 55-60.
[Manavalan 2015] Manavalan, T.; Manavalan, A.; Thangavelu, K.P.; Heese, K. Characterization of a novel endoglucanase from Ganoderma lucidum (2015), J. Basic Microbiol., 55, 761-771.
[Zhang 2014a] Zhang, S.; Wang, Y.; Song, X.; Hong, J.; Zhang, Y.; Yao, L. Improving Trichoderma reesei Cel7B thermostability by targeting the weak spots (2014), J. Chem. Inf. Model., 54, 2826-2833.
[Zafar 2014] Zafar, M.; Ahmed, S.; Khan, M.I.; Jamil, A. Recombinant expression and characterization of a novel endoglucanase from Bacillus subtilis in Escherichia coli (2014), Mol. Biol. Rep., 41, 3295-3302.
[Kadowaki 2015] Kadowaki, M.A.; Camilo, C.M.; Muniz, A.B.; Polikarpov, I. Functional characterization and low-resolution structure of an endoglucanase Cel45A from the filamentous fungus Neurospora crassa OR74A: thermostable enzyme with high activity toward lichenan and beta-glucan (2015), Mol. Biotechnol., 57, 574-588.
[Zhang 2015b] Zhang, J.; Shi, H.; Xu, L.; Zhu, X.; Li, X. Site-directed mutagenesis of a hyperthermophilic endoglucanase Cel12B from Thermotoga maritima based on rational design (2015), PLoS ONE, 10, e0133824.
[Chang 2016] Chang, C.J.; Lee, C.C.; Chan, Y.T.; Trudeau, D.L.; Wu, M.H.; Tsai, C.H.; Yu, S.M.; Ho, T.H.; Wang, A.H.; Hsiao, C.D.; Arnold, F.H.; Chao, Y.C. Exploring the mechanism responsible for cellulase thermostability by structure-guided recombination (2016), PLoS ONE, 11, e0147485.
[Okano 2015] Okano, H.; Kanaya, E.; Ozaki, M.; Angkawidjaja, C.; Kanaya, S. Structure, activity, and stability of metagenome-derived glycoside hydrolase family 9 endoglucanase with an N-terminal Ig-like domain (2015), Protein Sci., 24, 408-419.
[Miettinen-Oinonen 2004b] Miettinen-Oinonen, A.; Londesborough, J.; Joutsjoki, V.; Lantto, R.; Vehmaanpera, J. Three cellulases from Melanocarpus albomyces for textile treatment at neutral pH (2004), Enzyme Microb. Technol., 34, 332-341 .
[Kataoka 2014c] Kataoka, M.; Ishikawa, K. A new crystal form of a hyperthermophilic endocellulase (2014), Acta Crystallogr. Sect. F, 70, 878-883 .
[Deep 2016] Deep, K.; Poddar, A.; Das, S. Cloning, overexpression, and characterization of halostable, solvent-tolerant novel beta-endoglucanase from a marine bacterium Photobacterium panuliri LBS5T (DSM 27646T) (2016), Appl. Biochem. Biotechnol., 178, 695-709 .
[Zhu 2016] Zhu, Y.; Han, L.; Hefferon, K.L.; Silvaggi, N.R.; Wilson, D.B.; McBride, M.J. Periplasmic Cytophaga hutchinsonii endoglucanases are required for use of crystalline cellulose as the sole source of carbon and energy (2016), Appl. Environ. Microbiol., 82, 4835-4845 .
[Kim 2011b] Kim, H.; Ishikawa, K. Functional analysis of hyperthermophilic endocellulase from Pyrococcus horikoshii by crystallographic snapshots (2011), Biochem. J., 437, 223-230 .
[Xiong 2017] Xiong, W.; Yang, J.K.; Chen, F.Y.; Han, Z.G. The catalytic domain of Penicillium crustosum endoglucanase EGL1 has cellulose-binding capacity and cellulolytic activity (2017), Enzyme Microb. Technol., 97, 71-81 .
[Gao 2017] Gao, J.; Huang, J.W.; Li, Q.; Liu, W.; Ko, T.P.; Zheng, Y.; Xiao, X.; Kuo, C.J.; Chen, C.C.; Guo, R.T. Characterization and crystal structure of a thermostable glycoside hydrolase family 45 1,4-beta-endoglucanase from Thielavia terrestris (2017), Enzyme Microb. Technol., 99, 32-37 .
[Datta 2010] Datta, S.; Holmes, B.; Park, J.; Chen, Z.; Dibble, D.; Hadi, M.; Blanch, H.; Simmons, B.; Sapra, R. Ionic liquid tolerant hyperthermophilic cellulases for biomass pretreatment and hydrolysis (2010), Green Chem., 12, 338-345 .
[Phadtare 2017] Phadtare, P.; Joshi, S.; Satyanarayana, T. Recombinant thermo-alkali-stable endoglucanase of Myceliopthora thermophila BJA (rMt-egl) Biochemical characteristics and applicability in enzymatic saccharification of agro-residues (2017), Int. J. Biol. Macromol., 104, 107-116 .
[Song 2017] Song, J.M.; Hong, S.K.; An, Y.J.; Kang, M.H.; Hong, K.H.; Lee, Y.H.; Cha, S.S. Genetic and structural characterization of a thermo-tolerant, cold-active, and acidic endo-beta-1,4-glucanase from Antarctic springtail, Cryptopygus antarcticus (2017), J. Agric. Food Chem., 65, 1630-1640 .
[Bai 2016] Bai, X.; Yuan, X.; Wen, A.; Li, J.; Bai, Y.; Shao, T. Cloning, expression and characterization of a cold-adapted endo-1, 4-beta-glucanase from Citrobacter farmeri A1, a symbiotic bacterium of Reticulitermes labralis (2016), PeerJ, 2016, e2679 .
[Kim 2010b] Kim, H.; Ishikawa, K. Structure of hyperthermophilie endocellulase from Pyrococcus horikoshii (2010), Proteins, 78, 496-500 .
[Chen 2018a] Chen, X.; Li, W.; Ji, P.; Zhao, Y.; Hua, C.; Han, C. Engineering the conserved and noncatalytic residues of a thermostable beta-1,4-endoglucanase to improve specific activity and thermostability (2018), Sci. Rep., 8, 2954 .
[Godoy 2018] Godoy, A.S.; Pereira, C.S.; Ramia, M.P.; Silveira, R.L.; Camilo, C.M.; Kadowaki, M.A.; Lange, L.; Busk, P.K.; Nascimento, A.S.; Skaf, M.S.; Polikarpov, I. Structure, computational and biochemical analysis of PcCel45A endoglucanase from Phanerochaete chrysosporium and catalytic mechanisms of GH45 subfamily C members (2018), Sci. Rep., 8, 3678 .
[Zeng 2018] Zeng, X.; Xue, D. Increasing of activity and thermostability of cold active butanol-tolerant endoglucanase from a marine Rhodococcus sp. under high concentrations of butanol condition (2018), 3 Biotech, 8, 265 .
[Urresti 2018] Urresti, S.; Cartmell, A.; Liu, F.; Walton, P.H.; Davies, G.J. Structural studies of the unusual metal-ion site of the GH124 endoglucanase from Ruminiclostridium thermocellum (2018), Acta Crystallogr. Sect. F, 74, 496-505 .
[de Araujo 2019] de Araujo, E.A.; de Oliveira Neto, M.; Polikarpov, I. Biochemical characterization and low-resolution SAXS structure of two-domain endoglucanase BlCel9 from Bacillus licheniformis (2019), Appl. Microbiol. Biotechnol., 103, 1275-1287 .
[Jeng 2019] Jeng, W.Y.; Liu, C.I.; Lu, T.J.; Lin, H.J.; Wang, N.C.; Wang, A.H. Crystal structures of the C-terminally truncated endoglucanase Cel9Q from Clostridium thermocellum complexed with cellodextrins and Tris (2019), ChemBioChem, 20, 295-307 .
[Jensen 2018] Jensen, M.S.; Fredriksen, L.; MacKenzie, A.K.; Pope, P.B.; Leiros, I.; Chylenski, P.; Williamson, A.K.; Christopeit, T.; Ostby, H.; Vaaje-Kolstad, G.; Eijsink, V.G.H. Discovery and characterization of a thermostable two-domain GH6 endoglucanase from a compost metagenome (2018), PLoS ONE, 13, e0197862 .
[Zhao 2021] Zhao, X.; Liu, L.; Deng, Z.; Liu, S.; Yun, J.; Xiao, X.; Li, H. Screening, cloning, enzymatic properties of a novel thermostable cellulase enzyme, and its potential application on water hyacinth utilization (2021), Int. Microbiol., 24, 337-349.